Galactose metabolism in Salmonella paratyphi C (strain RKS4594)

Class: Carbohydrate metabolism

Member: Galactokinase, gene galK (SPC_0770), UniProt C0PWW2, EC 2.7.1.6
  alpha-D-galactose + ATP = alpha-D-galactose 1-phosphate + ADP + H(+) [RHEA:13553]
  Location: Cytoplasm
  Function: Catalyzes the transfer of the gamma-phosphate of ATP to D-galactose to form alpha-D-galactose-1-phosphate (Gal-1-P).
  Evidence for the pathway: by sequence model
